A compound

Properties:
- Formula: C13H10O
- Exact mass: 182.0732
- Mol weight: 182.22

Reactions:
- this compound + NAD+ <=> Fluoren-9-one + NADH + H+ (R05349, EC 1.1.1.256)
- this compound + NADP+ <=> Fluoren-9-one + NADPH + H+ (R05350, EC 1.1.1.256)
- Fluorene + Oxygen + NADH + H+ <=> this compound + NAD+ + H2O (R05422, EC 1.14.12.12, 1.14.12.-)

Pathways:
- Polycyclic aromatic hydrocarbon degradation (map00624)
- Metabolic pathways (map01100)
- Microbial metabolism in diverse environments (map01120)

This compound is Fluoren-9-ol.
KEGG compound C06711
Also called: 9-Fluorenol; 9-Hydroxyfluorene; Diphenylene carbinol

Cross-references:
- CAS: 1689-64-1
- PubChem: 8936
- ChEBI: 16904
- J-GLOBAL: J7.758E
